iECIAI1_1343: Translation
Organism: Escherichia coli IAI1
1 reaction and 1 gene.
The model file names no subsystems; reactions are grouped by the subsystem or pathway that their identifiers have in BiGG, VMH, KEGG or MetaCyc, so a group may be only a fragment of its pathway.

1. Pseudouridylate synthase
   2 H+ + Alpha-D-Ribose 5-phosphate + Uracil => H2O + Pseudouridine 5 phosphate C9H11N2O9P  (cytosol)
   Genes: rluD [ECIAI1_2717]